Kinetic measurements of one enzymatic reaction
Bacillus subtilis: Thiolester hydrolases (EC 3.1.2), srfAD (Q08788). Source: Characterization of the surfactin synthetase C-terminal thioesterase domain as a cyclic depsipeptide synthase (PMID 12416979).
  forward direction

Reaction: N-[(R)-3-Hydroxybutyryl]-L-glutamyl-L-leucyl-2,3-diaminopropionyl-L-valyl-L-aspartyl-D-leucyl-L-leucyl-N-acetylcysteamine thioester <-> H2O + N-Acetylcysteamine + Surfactin containing Dap(3) (SABIO-RK)
MetaNetX Reaction: MNXR132353